Fur regulon
Clostridium bolteae ATCC BAA-613, RegPrecise 3

Biological process: Iron homeostasis
Effector: Iron ion, (Fe2+)
Regulator family: FUR
Regulator locus tag: CLOBOL_05844, CLOBOL_05592
Regulog: Fur - Clostridia-3
Regulator type: Transcription factor
Regulation mode: repressor
Size: 11 genes in 4 operons
Method: comparative genomics reconstruction; positions are relative to the first gene's start codon

Regulated operons:
Operon PF12672-PF00258
  Site: AATGAGAAAAAAACTCAAT at -289 (score 5.3)
  PF12672 (CLOBOL_03816): Protein of unknown function (DUF3793)
  PF00258 (CLOBOL_03815): Flavodoxins
Operon PF10087
  Site: CATGATAAACTTTCTCATG at -113 (score 4.9)
  PF10087 (CLOBOL_05489): Uncharacterized protein conserved in bacteria (DUF2325)
Operon feoB-BACPEC_03058-COG2217-CLOBOL_00278
  Site: ATTGATAAATTTTCTCAAT at -36 (score 6.2)
  feoB (CLOBOL_00281): Ferrous iron transport protein B
  BACPEC_03058 (CLOBOL_00280): hypothetical protein
  COG2217 (CLOBOL_00279): Cation transporting ATPase
  CLOBOL_00278: hypothetical protein
Operon BACPEC_03058-COG2217-fur-BACPEC_02991
  Site: ATTGAGAAAAAATATCAAT at -186 (score 5.9)
  BACPEC_03058 (CLOBOL_05591): hypothetical protein
  COG2217 (CLOBOL_05590): Cation transporting ATPase
  fur (CLOBOL_05589): Transcriptional regulator for iron transport and metabolism, Fur family
  BACPEC_02991 (CLOBOL_05588): hypothetical protein
